Pathway figure: Translating genomic profiling to gastrointestinal cancer treatment
Paper: PMC5348722
Candidate Homo sapiens genes, from OCR of the figure and alias matching: CDH1, EGFR, VEGFA, PTEN, SMAD4, MTOR, SMAD2, SMAD3, EZH2, CCND1, CCNE1, MDM2, TP53
